Pathway: lipopolysaccharide biosynthesis
Organism: Pseudoalteromonas atlantica (strain T6c / ATCC BAA-1087)

Class: Bacterial outer membrane biogenesis

Member: 3-deoxy-manno-octulosonate cytidylyltransferase, gene kdsB (Patl_1783), UniProt Q15UY4, EC 2.7.7.38
  3-deoxy-alpha-D-manno-oct-2-ulosonate + CTP = CMP-3-deoxy-beta-D-manno-octulosonate + diphosphate [RHEA:23448]
  Location: Cytoplasm
  Function: Activates KDO (a required 8-carbon sugar) for incorporation into bacterial lipopolysaccharide in Gram-negative bacteria.
  Evidence for the pathway: by sequence model
